A compound

Properties
- Formula: C11H15Cl2O2PS2
- Exact mass: 343.9628
- Mol weight: 345.25

Classification
- Pesticides > Pesticides > Insecticides > Organophosphorus insecticides

Name of this compound: Prothiofos
KEGG compound C18405

Cross-references
- CAS: 34643-46-4
- PubChem: 124489079
- ChEBI: 38873
